Environmental Pollutants
organism not stated, Comparative Toxicogenomics Database, MeSH D004785

Effects on cell and tissue processes:
- Environmental Pollutants results in increased cellular response to redox state (PMID 27981839)
- Environmental Pollutants results in increased epigenetic regulation of gene expression (PMID 28521687)
- Environmental Pollutants results in increased positive regulation of fat cell differentiation (PMID 28521687)
- Environmental Pollutants results in increased positive regulation of lipid storage (PMID 28521687)
- Environmental Pollutants results in increased regulation of feeding behavior (PMID 28521687)
- Environmental Pollutants affects regulation of miRNA-mediated gene silencing (PMID 25586887)
